3-nitrodibenzofuran
Homo sapiens, Comparative Toxicogenomics Database, MeSH C067509

Interactions in context:
- 3-nitrodibenzofuran binds to and results in increased activity of AHR protein (PMID 28186253)
